# Pecam1
Organism: Mus musculus
Protein name: Platelet endothelial cell adhesion molecule

Receptors in cell-cell communication lists:
Pecam1 (Platelet endothelial cell adhesion molecule): listed by Baccin 2020, CellChatDB v2, ConnectomeDB2025, NicheNet v1; PECAM1 signalling; cell-cell contact; KEGG: mmu04514; inferred from the human pair; membrane ligand; curators' verdict: correct; PMID 8702505
Cd38 (ADP-ribosyl cyclase/cyclic ADP-ribose hydrolase 1): listed by Baccin 2020, CellChatDB v2, ConnectomeDB2025; PECAM2 signalling; cell-cell contact; inferred from the human pair; membrane ligand; curators' verdict: correct; PMID 26407101, 9551996, 23308177
Cd177 (CD177 antigen): listed by CellChatDB v2, ConnectomeDB2025; PECAM1 signalling; cell-cell contact; inferred from the human pair; PMID 17580308
Efnb2 (Ephrin-B2): listed by Baccin 2020, OmniPath ligrecextra; most lists have ligand and receptor the other way round; membrane ligand; curators' verdict: irrelevant; PMID 16357318
Itgav (Integrin alpha-V): listed by ConnectomeDB2025, NicheNet v1; predicted; PMID 7542249
Itgb3 (Integrin beta-3): listed by ConnectomeDB2025, NicheNet v1; predicted; PMID 7542249
Ackr3 (Atypical chemokine receptor 3): listed by NicheNet v1; predicted
Cxcr4 (C-X-C chemokine receptor type 4): listed by NicheNet v1; predicted
Gpc1 (Glypican-1): listed by NicheNet v1; predicted
Itga5 (Integrin alpha-5): listed by NicheNet v1; predicted
Sdc1 (Syndecan-1): listed by NicheNet v1; predicted
Sdc4 (Syndecan-4): listed by NicheNet v1; predicted